Gluten affects epithelial differentiation-associated genes in small intestinal mucosa of coeliac patients
Gluten affects epithelial differentiation-associated genes in small intestinal mucosa of coeliac patients. K Juuti-Uusitalo, et al. Clin Exp Immunol. 2007 Nov;150(2):294-305. PMC2219351, Fig. 1

Schematic illustration of mRNA expression levels significantly altered both in duodenal biopsy samples from untreated coeliac disease patients and in undifferentiated epithelial T84 cells in the epithelial cell differentiation model. Expression levels of epidermal growth factor receptor (EGFR), related to the N terminus of tre (RN-tre), ephrin B2, Wiskott–Aldrich syndrome protein family member 1 (WAVE1), diacylglycerol kinase D (DGKD), phosphoinositide-3-kinase regulatory subunit 1 (PI3KR1), fused toes homologue (FTS), mature T cell proliferation (MTCP1) and β-catenin were increased in untreated coeliac disease and in undifferentiated cell culture samples. Red colour indicates a significant up-regulation of mRNA expression both in duodenal biopsy samples and in the epithelial cell differentiation model. White indicates genes not mutually altered. Yellow circles indicate the outcome of the pathway. The figure was drawn according to the Kyoto encyclopedia of genes and genomes (KEGG) (http://www.genome.jp/dbget-bin/).

Automatic matches of the figure's words to Homo sapiens gene names (unchecked): EGFR, DGKD, PTEN, MTCP1, GSK3B, CTNNB1, CDH1, SET
